MNXR194601: reaction in the MetaNetX namespace

Reaction: D-erythrose 4-phosphate (MNXM258) + H2O (WATER) = D-erythrose (MNXM737002) + phosphate (MNXM9)
Mass and charge balanced.
Compounds:
- D-erythrose 4-phosphate (MNXM258; chebi:16897), C4H7O7P, charge -2, SMILES O=C[C@H](O)[C@H](O)COP(=O)([O-])[O-]
- H2O (WATER; mnx:WATER), H2O, charge 0, SMILES [H]O[H]
- D-erythrose (MNXM737002; chebi:27904), C4H8O4, charge 0, SMILES O=C[C@H](O)[C@H](O)CO
- phosphate (MNXM9; chebi:43474), HO4P, charge -2, SMILES [H]OP(=O)([O-])[O-]
EC numbers: 3.1.3

The same reaction in each source database:
- MetaCyc RXN-23190: D-erythrose 4-phosphate + H2O => D-erythrose + phosphate
- Rhea 66376: D-erythrose 4-phosphate + H2O = D-erythrose + phosphate
